CBSS-83333.1.peg.4037

Functional roles, each with the reactions it catalyses.

Fumarate hydratase class I, anaerobic (EC 4.2.1.2)
  L-Malate <=> H2O + Fumarate (rxn00799)
C4-dicarboxylate transporter DcuB
  L-Aspartate [outside] + 3 H+ [outside] <=> L-Aspartate [inside] + 3 H+ [inside] (rxn10155)
  Succinate [outside] + 3 H+ [outside] <=> Succinate [inside] + 3 H+ [inside] (rxn10157)

Class: Carbohydrates > Fumarate utilization